Organism: Homo sapiens

Components:
HAT1 (Histone acetyltransferase type B catalytic subunit, UniProt O14929)
NASP (Nuclear autoantigenic sperm protein, UniProt P49321-2)
RBBP7 (Histone-binding protein RBBP7, UniProt Q16576)
ASF1A (Histone chaperone ASF1A, UniProt Q9Y294)

EC: 2.3.1.48
Rhea reactions: RHEA:45948
Evidence: biological system reconstruction evidence based on inference from background scientific knowledge used in manual assertion (ECO:0005547)
References: PMID 22615379, PMID 35489058, PMID 30177573, PMID 35393344

Complex: Nuclear histone-HAT1-associated multichaperone complex, ASF1A variant
Complex Portal accession: CPX-26601
Also called: Histone co-chaperone complex

Type B histone acetyltransferase (HAT-B)-containing multichaperone complex capable of acetylating both free histones and nucleosomes by transferring an acetyl group from acetyl coenzyme A (CHEBI:15351) to acetyllysine (CHEBI:17752). Required for chromatin assembly following DNA replication. Complex both directly and indirectly influences genome stability and integrity, gene transcription, as well as DNA replication and repair. Complex buffers newly formed soluble H3-H4 dimers accumulated during replication stress, possibly also re-actylating evicted H3-H4 dimers. Both splicing variants of NASP (testicular (tNASP, P49321-1 and somatic (sNASP, P49321-2, part of this multi-chaperone complex) are required to maintain a soluble pool of the H3-H4 dimers during the cell cyle and shield them from degradation by chaperone-mediated autophagy.

Properties: The HAT1-RBBP7 (CPX-26584) core complex initially interacts with newly synthesized H3 and H4 histones to acetylate lysine 5 and 12 of H4 in the cytoplasm. This is followed the conserved H3-H4 chaperone NASP interacting with HAT1, the bulk of which is thought to occur in the nucleus. A subsequent interaction with ASF1A (or ASF1B, see CPX-26599) then facilitates H3/H4 association with IPO4 (Q8TEX9) before transport into the nucleus.

Gene Ontology: histone acetyltransferase complex (GO:0000123); nucleus (GO:0005634); histone H4 acetyltransferase activity (GO:0010485); histone chaperone activity (GO:0140713); histone binding (GO:0042393)